# molybdate transport system regulatory protein
KEGG ortholog K02019
Symbol: modE

[Functional classification]
- KEGG Orthology (KO) > Brite Hierarchies > Protein families: genetic information processing > Transcription factors
- Transcription factors > Prokaryotic type > Helix-turn-helix > Other families

[Genes in model organisms]
- Escherichia coli K-12 MG1655: modE
- Pseudomonas aeruginosa PAO1: PA0487

[Cross-references]
- COG: COG2005

[References]
- McNicholas PM and Gunsalus RP. The molybdate-responsive Escherichia coli ModE transcriptional regulator coordinates periplasmic nitrate reductase (napFDAGHBC) operon expression with nitrate and molybdate availability. J Bacteriol 184:3253-9 (2002) doi:10.1128/JB.184.12.3253-3259.2002
- Anderson LA et al. ModE-dependent molybdate regulation of the molybdenum cofactor operon moa in Escherichia coli. J Bacteriol 182:7035-43 (2000) doi:10.1128/JB.182.24.7035-7043.2000
